A drug

## Properties
  Component: Zinc oxide, Potato starch

## Efficacy
  Astringent, Protectant (topical)

Name of this drug: Zinc oxide starch powder (JP18)
KEGG drug D04797
Also called: Zinc oxide starch powder (TN)

## Classification
  Therapeutic category of drugs in Japan > 2  Agents affecting individual organs > 26  Epidermides > 264  Analgesics, anti-itchings, astringents, anti-inflammatory agents > 2649  Others
  Risk category of Japanese OTC drugs > Third-class OTC drugs > Inorganic and organic chemicals > Zinc oxide starch powder
  Drugs listed in the Japanese Pharmacopoeia > Chemicals

## Comment
  Therapeutic category: 2649
  Product: D04797<JP>

## Cross-references
  PubChem: 17398166
